Vitamin D metabolism and signaling
Repurposing vitamin D for treatment of human malignancies via targeting tumor microenvironment. Xu Wu, et al. Acta Pharm Sin B. 2019 Mar;9(2):203-219. PMC6437556, F1

Vitamin D metabolism and signaling. After absorption, vitamin D is hydroxylated by hepatic CYP27A1 into 25(OH)D, which is further catalyzed by CYP27B1 in the kidney resulting in the active form 1,25(OH)2D3. 1,25(OH)2D3 triggers genomic or non-genomic actions. The binding of 1,25(OH)2D3 to vitamin D receptor (VDR) triggers VDR translocation into nuclear and transcriptionally induces the downstream target genes such as CDKN1A, C-MYC, CDH1, DKK4, FOXM1, LRP6 and CYP24A1. Alternatively, 1,25(OH)2D3 induces rapid upregulation of cytosolic Ca2+ concentration and activates Rho-ROCK-p38MAPK-MSK1 pathway. In certain cancer cells, 1,25(OH)2D3 is capable of stimulating PI3K/Akt/ERK1/2/MAPK pathway.

Candidate Homo sapiens genes, from OCR of the figure and alias matching: CYP27A1, CYP27B1, GC, VDR, CYP24A1, RHOA, RHO, CDKN1A, CDH1, DKK1, DKK4, FOXM1, LRP6, ATIC
